L-glutamate biosynthesis I

Organisms with evidence: Escherichia coli K-12 substr. MG1655
Source: MetaCyc

Identifier: GLUTSYN-PWY
Pathway class: L-glutamate Biosynthesis
Part of: L-glutamate and L-glutamine biosynthesis
Linked pathways: 2-oxoglutarate -> TCA cycle; L-glutamate -> L-glutamine biosynthesis I -> L-Ornithine Biosynthesis -> L-arginine Biosynthesis -> L-proline biosynthesis I (from L-glutamate); L-glutamine -> L-glutamine biosynthesis I
Expected taxonomic range: Viridiplantae; Fungi; Bacteria; Archaea

Summary:
There are two pathways by which Escherichia coli synthesizes glutamate from ammonia. If complex sources of nitrogen are available, still other pathways (see below) become available and take over glutamate synthesis. The pathway shown here is one of the steps in one of the pathways by which glutamate is synthesized from ammonia. The other step ( L-glutamine biosynthesis I) in this pathway is the synthesis of glutamine from ammonia. Then in the step shown here that amido group is transferred to α-ketoglutarate yielding glutamate. Because glutamine biosynthesis utilizes glutamate and the reaction shown here yields 2 molecules of glutamate, these two reactions function as a cycle (see ammonia assimilation cycle III), each turn of which produces one molecule of glutamate at the expense of one molecule each of ammonia, ATP, NADPH, and α-ketoglutarate. The other ammonia-to-glutamate pathway, the one catalyzed by glutamate dehydrogenase ( L-glutamate biosynthesis III), also utilizes NADPH, and α-ketoglutarate, but it does not require ATP to drive the reaction. The Km for ammonia in this reaction is much higher than the Km for ammonia in ATP-driven cyclic pathway.

The two ammonia-to-glutamate pathways are regulated so as to operate under different environmental circumstances. The ATP-independent pathway functions when ammonia is abundant; the ATP-driven pathway functions when concentrations of ammonia are low. The ATP-independent pathway offers significant energy savings because when functioning, the ATP-driven pathway utilizes over 10 percent of the cell's total expenditure of ATP.

If complex sources of nitrogen are available, glutamate can be synthesized from arginine ( L-arginine degradation II (AST pathway)) or proline ( L-proline degradation) or from α-ketoglutarate by transamination of the amino group from arginine or aspartate.

The complexity of glutamate biosynthesis reflects the quantitatively central role that this amino acid plays in the metabolism of Escherichia coli. It is a major constituent of Escherichia coli's proteins and because it is a major nitrogen donor for other biosyntheses, about 80% of the cell's nitrogen flows through glutamate when Escherichia coli is growing on a medium containing ammonia as the total source of nitrogen.

Review: Reitzer, L. (2004) "Biosynthesis of Glutamate, Aspartate, Asparagine, L -Alanine, and D -Alanine." EcoSal 3.6.1.3 [ECOSAL]

Reaction steps:
1. L-glutamine + H2O => L-glutamate + ammonia + H+ (EC 3.5.1.38, 3.5.1.2; GLUTAMIN-RXN)
   enzyme: glutaminase [Escherichia coli], encoded by glsA (b0485); inhibited by Mn2+, phosphate, Mg2+, ampicillin (competitive)
   enzyme: glutaminase [Escherichia coli], encoded by glsB (b1524); inhibited by Mn2+, Mg2+, phosphate
   enzyme: glutaminase [Escherichia coli], encoded by asnB (b0674); located in cytosol
   enzyme: glutaminase B, gene not recorded (protein glutaminase B monomer); activated by Ca2+, boric acid, Mg2+, Mn2+, L-glutamate (allosteric), diphosphate, triphosphate, AMP; inhibited by adenosine tetraphosphate, NADPH, L-glutamate (competitive), ADP, ATP, NADP+, boric acid, NADH, NAD+
   enzyme: glutaminase [Rattus norvegicus], encoded by Gls2 (P28492); activated by ammonium
   enzyme: glutaminase, gene not recorded (protein glutaminase A monomer); inhibited by p-hydroxymercuribenzoate, Ag+, N5-methyl-L-glutamine (competitive), Cu2+, Pb2+, Hg2+, L-glutamate (competitive), 6-diazo-5-oxo-L-norleucine (irreversible), γ-glutamyl-ethylamide (competitive)
   enzyme: glutaminase [Homo sapiens], encoded by GLS; located in mitochondrion
   enzyme: glutaminase [Escherichia coli B str. REL606], encoded by ybaS, yneH
   enzyme: glutaminase [Saccharomyces cerevisiae], encoded by SNZ1 (YMR096W), SNO1 (YMR095C)
2. ammonia + 2-oxoglutarate + NADPH + 2 H+ => L-glutamate + NADP+ + H2O (RXN-20084)
   enzyme: glutamate synthase [Saccharomyces cerevisiae], encoded by GLT1 (YDL171C)

Genes (10): glsA, glsB, asnB, Gls2, GLS, ybaS, yneH, SNZ1, SNO1, GLT1
